AkhR, Adipokinetic hormone receptor (Drosophila melanogaster)

Lipid-related gene in the LIPID MAPS Proteome Database (LMP008806). Gene ID 33942. UniProt Q9VM96, Q7KTL9.

Synonyms: akhr; Akhr; AKHR; BEST:GH19447; CG11325; DAKHR; DAKHR-1; DGRHR; Dmel\CG11325; GnRHR; GRHR; GRHR/CG11325
Map Location: 27A1-27A1
Similarity: Belongs to the G-protein coupled receptor 1 family.
GO function: adipokinetic hormone binding (IPI); adipokinetic hormone receptor activity (IDA); G-protein coupled receptor activity (ISS); neuropeptide receptor activity (ISS)
GO process: carbohydrate homeostasis (IMP); G-protein coupled receptor signaling pathway (IDA); lipid catabolic process (IMP); lipid homeostasis (IMP); neuropeptide signaling pathway (ISS); triglyceride homeostasis (IMP)
GO component: integral component of membrane (IDA); integral component of plasma membrane (ISM)
Domains: G protein-coupled receptor, rhodopsin-like; GPCR, rhodopsin-like, 7TM